btr regulon
Bacillus subtilis 168, SubtiWiki

transcription activator (AraC family)

Regulator gene: transcriptional activator (AraC/XylS family) of synthesis and uptake of the siderophore bacillibactin
Function: regulation of iron acquisition
Locus: BSU_01640

Activated targets (4):
Operon feuA-feuB-feuC-ybbA
  - feuA (BSU_01630), ABC transporter for the siderophores Fe-enterobactin and Fe-bacillibactin (binding protein) 28283524
  - feuB (BSU_01620), ABC transporter for the siderophores Fe-enterobactin and Fe-bacillibactin (integral membrane protein)
  - feuC (BSU_01610), ABC transporter for the siderophores Fe-enterobactin and Fe-bacillibactin (integral membrane protein)
  - ybbA (BSU_01600), enterobactin esterase 28283524
